Specific process of autophagy in cells
Research on the Role of Autophagy in Vascular Endothelial Cells in the Healing of Chronic Refractory Wounds. Lao Riling, et al. Biologics. 2026;20(NA). PMC13003654, F1

The specific process of autophagy in cells. Under the stimulation of oxidative stress and other conditions, cells activate the autophagy mechanism, activating the PI3K signaling pathway to form the RIPK3 complex and the mTOR-related signaling pathway to form the ULK1 complex. Under the combined action of the two, the autophagosome premembrane is formed. During the autophagy elongation, beclin-1 binds to PI3K and recruits ATG proteins to form a double-membrane structure. LC3-1 is cleaved by ATG4 to form LC3-2, and with the help of the ATG family, it is located on the autophagosome membrane, marking autophagosome maturation. Ultimately, the autophagosome membrane enclosing the contents fuses with the lysosomal membrane to form autophagolysosomes, and the substrates they carry are degraded into small molecules such as amino acids and fatty acids (figure was created with Biorender.com)

Candidate Homo sapiens genes, from OCR of the figure and alias matching: BCR, MTOR, ULK1, ATG12, ATG10, ATG7, ATG3, ATG5
